Organism: Homo sapiens

Regulation collected from pathway and interaction resources:
E2F4 (Transcription factor E2F4) regulates transcription of [this gene product] [HTRIdb; PMID 17531812]

Intercellular roles and location: cell surface, plasma membrane, receptor, transmembrane

Target: OR51F2
Identifier: Q8NH61
Protein name: Olfactory receptor 51F2